Thermodynamics of the reactions of phosphoglycerate kinase (EC 2.7.2.3), NIST TECRDB

ATP(aq) + 3-phospho-D-glycerate(aq) = ADP(aq) + 3-phospho-D-glyceroyl phosphate(aq)
  B|cher T.; Biochim. Biophys. Acta; 1 292 (1947) Method: spectrophotometry.
  - K' 0.00031, T 298.15 K, pH 6.9, rating C
ATP(aq) + 3-phospho-D-glycerate(aq) = ADP(aq) + 3-phospho-D-glyceroyl phosphate(aq)
  Krietsch W.K.G.; B|cher T.; Eur. J. Biochem.; 17 568 (1970). Method: spectrophotometry. Buffer: triethanolamine (0.080 mol dm-3).
  - K' 0.0003, T 298.15 K, pH 7.6, rating C
ATP(aq) + 3-phospho-D-glycerate(aq) = ADP(aq) + 3-phospho-D-glyceroyl phosphate(aq)
  Cornell N.W.; Leadbetter M.; Veech R.L.; J. Biol. Chem.; 254 6522 (1979). Method: enzymatic assay and spectrophotometry. Buffer: potassium phosphate and triethanolamine.
  - K' 0.000529, T 311.15 K, pH 7, pMg 0.66, I 0.25 M, rating A
  - K' 0.000548, T 311.15 K, pH 7, pMg 0.52, I 0.25 M, rating A
  - K' 0.000392, T 311.15 K, pH 7, pMg 0.36, I 0.25 M, rating A
  - K' 0.000349, T 311.15 K, pH 7, pMg 0.34, I 0.25 M, rating A
  - K' 0.000318, T 311.15 K, pH 7, pMg 0.1, I 0.25 M, rating A
  - K' 0.000318, T 311.15 K, pH 7, pMg -0.04, I 0.25 M, rating A
  - K' 0.000242, T 311.15 K, pH 7, pMg -0.11, I 0.25 M, rating A
  - K' 0.000278, T 311.15 K, pH 7, pMg -0.09, I 0.25 M, rating A
  - K' 0.0004, T 311.15 K, pH 7, pMg 0.38, I 0.25 M, rating A
  - K' 0.000272, T 311.15 K, pH 7, pMg -0.01, I 0.25 M, rating A
  - K' 0.000241, T 311.15 K, pH 7, pMg -0.15, I 0.25 M, rating A
  - K' 0.00102, T 311.15 K, pH 7, pMg 1.23, I 0.25 M, rating A
  - K' 0.000274, T 311.15 K, pH 7, pMg -0.13, I 0.25 M, rating A
  - K' 0.000251, T 311.15 K, pH 7, pMg -0.16, I 0.25 M, rating A
  - K' 0.000278, T 311.15 K, pH 7, pMg -0.02, I 0.25 M, rating A
  - K' 0.000549, T 311.15 K, pH 7, pMg 0.62, I 0.25 M, rating A
  - K' 0.000225, T 311.15 K, pH 7, pMg -0.14, I 0.25 M, rating A
  - K' 0.00143, T 311.15 K, pH 7, pMg 2, I 0.25 M, rating A
ATP(aq) + 3-phospho-D-glycerate(aq) = ADP(aq) + 3-phospho-D-glyceroyl phosphate(aq)
  Schmidt P.P.; Travers F.; Barman T.; Biochemistry; 34 824 (1995). Method: radioactivity. Buffer: triethanolamine (0.020 mol dm-3).
  - K' 0.00015, T 277.15 K, pH 7.5, rating C